Organism: Homo sapiens
Category: Metabolite Pathway / Metabolic

## Summary
Ketone bodies are consisted of acetone, beta-hydroxybutyrate and acetoacetate. In liver cells' mitochondria, acetyl-CoA can synthesize acetoacetate and beta-hydroxybutyrate; and spontaneous decarboxylation of acetoacetate will form acetone. Metabolism of ketone body (also known as ketogenesis) contains several reactions. Acetoacetic acid (acetoacetate) will be catalyzed to form acetoacetyl-CoA irreversibly by 3-oxoacid CoA-transferase 1 that also coupled with interconversion of succinyl-CoA and succinic acid. Acetoacetic acid can also be catalyzed by mitochondrial D-beta-hydroxybutyrate dehydrogenase to form (R)-3-Hydroxybutyric acid with NADH. Ketogenesis occurs mostly during fasting and starvation. Stored fatty acids will be broken down and mobilized to produce large amount of acetyl-CoA for ketogenesis in liver, which can reduce the demand of glucose for other tissues. Acetone cannot be converted back to acetyl-CoA; therefore, they are either breathed out through the lungs or excreted in urine.

## Steps
1. (R)-3-Hydroxybutyric acid + NAD <=> Acetoacetic acid + NADH; enzyme: D-beta-hydroxybutyrate dehydrogenase, mitochondrial (BDH1); EC 1.1.1.30; in Mitochondrion
2. Acetoacetic acid => Carbon dioxide + Acetone; spontaneous; in Mitochondrion
3. Transport: Acetone [Cytoplasm] => Acetone [Extracellular Space]
4. Transport: Acetone [Mitochondrion] => Acetone [Cytoplasm]
5. Succinyl-CoA + Acetoacetic acid <=> Acetoacetyl-CoA + Succinic acid; enzyme: 3-oxoacid CoA-transferase 1 (OXCT1); EC 2.8.3.5; in Mitochondrion
6. Acetoacetyl-CoA + Water + Acetyl-CoA => Coenzyme A + 3-Hydroxy-3-methylglutaryl-CoA; in Mitochondrion
7. 3-Hydroxy-3-methylglutaryl-CoA => Acetoacetic acid + Acetyl-CoA; enzyme: Hydroxymethylglutaryl-CoA lyase, mitochondrial (HMGCL); EC 4.1.3.4; in Mitochondrion
8. 2 Acetyl-CoA <=> Acetoacetyl-CoA + Coenzyme A; enzyme: Acetyl-CoA acetyltransferase, mitochondrial (ACAT1); EC 2.3.1.9; in Mitochondrion

## Linked pathways
Fatty Acid Metabolism (SMP0000051) via Acetoacetyl-CoA; Pyruvate Metabolism (SMP0000060) via Acetyl-CoA, Acetoacetyl-CoA; Steroid Biosynthesis (SMP0000023) via 3-Hydroxy-3-methylglutaryl-CoA

## Proteins
Hydroxymethylglutaryl-CoA lyase, mitochondrial (HMGCL, P35914); Acetyl-CoA acetyltransferase, mitochondrial (ACAT1, P24752); Succinyl-CoA:3-ketoacid coenzyme A transferase 1, mitochondrial (OXCT1, P55809); D-beta-hydroxybutyrate dehydrogenase, mitochondrial (BDH1, Q02338)

## Metabolites
(R)-3-Hydroxybutyric acid; 3-Hydroxy-3-methylglutaryl-CoA; Acetoacetic acid; Acetoacetyl-CoA; Acetone; Acetyl-CoA; Carbon dioxide; Coenzyme A; NAD; NADH; Succinic acid; Succinyl-CoA; Water

## References
PMID 1979337, PMID 1684944, PMID 14702039, PMID 16940161, PMID 7893153, PMID 9305755, PMID 8617516, PMID 8440722, PMID 8751852, PMID 10964512

Pathway: Ketone Body Metabolism (SMP0000071, PW000028)